Raloxifene
KEGG drug group DG00476

Class
Other
DG01619  Clomifene and tamoxifen derivative
DG01621  Cloimifene-type osteoporosis agent

Members
D08465  Raloxifene (INN)
D02217  Raloxifene hydrochloride (JAN/USP)  <JP/US>
D10606  Raloxifene hydrochloride hydrate (JAN)  <JP>

Comment
ATC code: G03XC01
